MNXR191396: 2-benzylmalate hydro-lyase (3-benzylmalate-forming)

Reaction: 2-Benzylmalate (MNXM1106794) = 3-Benzylmalic acid (MNXM146504)
Mass and charge balanced.
EC numbers: 4.2.1; 4.2.1.-

The same reaction in each source database:
- KEGG R10501 (2-benzylmalate hydro-lyase (3-benzylmalate-forming)): 2-Benzylmalic acid <=> 3-Benzylmalic acid
- MetaCyc RXN-14463: 2-benzyl-2-hydroxybutanedioate => 2-benzyl-3-hydroxybutanedioate
- ModelSEED rxn40285 (2-benzylmalate hydro-lyase (3-benzylmalate-forming)): 2-Benzylmalic acid = 3-Benzylmalic acid
- ModelSEED rxn48489: 2-benzyl-2-hydroxybutanedioate = 3-Benzylmalic acid
